# Elongator complex
Type: complex
Organism: Homo sapiens
Identifier: SIGNOR-C466
Members: ELP1, ELP6, ELP2, ELP5, ELP4, ELP3

Curated causal relations that act on it:
- ELP1 (Elongator complex protein 1) is a component of Elongator complex (complex).
  Evidence (PMID 28601220; Homo sapiens): Elongator is a highly conserved eukaryotic protein complex consisting of two sets of six Elp proteins, while homologues of its catalytic subunit Elp3 are found in all the kingdoms of life. Although it was originally described as a transcription elongation factor, cumulating evidence suggests that its primary function is catalyzing tRNA modifications. In humans, defects in Elongator subunits are associated with neurological disorders and cancer.
- ELP2 (Elongator complex protein 2) is a component of Elongator complex (complex).
  Evidence (PMID 28601220; Homo sapiens): Elongator is a highly conserved eukaryotic protein complex consisting of two sets of six Elp proteins, while homologues of its catalytic subunit Elp3 are found in all the kingdoms of life. Although it was originally described as a transcription elongation factor, cumulating evidence suggests that its primary function is catalyzing tRNA modifications. In humans, defects in Elongator subunits are associated with neurological disorders and cancer.
- ELP3 (Elongator complex protein 3) is a component of Elongator complex (complex).
  Evidence (PMID 28601220; Homo sapiens): Elongator is a highly conserved eukaryotic protein complex consisting of two sets of six Elp proteins, while homologues of its catalytic subunit Elp3 are found in all the kingdoms of life. Although it was originally described as a transcription elongation factor, cumulating evidence suggests that its primary function is catalyzing tRNA modifications. In humans, defects in Elongator subunits are associated with neurological disorders and cancer.
- ELP4 (Elongator complex protein 4) is a component of Elongator complex (complex).
  Evidence (PMID 28601220; Homo sapiens): Elongator is a highly conserved eukaryotic protein complex consisting of two sets of six Elp proteins, while homologues of its catalytic subunit Elp3 are found in all the kingdoms of life. Although it was originally described as a transcription elongation factor, cumulating evidence suggests that its primary function is catalyzing tRNA modifications. In humans, defects in Elongator subunits are associated with neurological disorders and cancer.
- ELP5 (Elongator complex protein 5) is a component of Elongator complex (complex).
  Evidence (PMID 28601220; Homo sapiens): Elongator is a highly conserved eukaryotic protein complex consisting of two sets of six Elp proteins, while homologues of its catalytic subunit Elp3 are found in all the kingdoms of life. Although it was originally described as a transcription elongation factor, cumulating evidence suggests that its primary function is catalyzing tRNA modifications. In humans, defects in Elongator subunits are associated with neurological disorders and cancer.
- ELP6 (Elongator complex protein 6) is a component of Elongator complex (complex).
  Evidence (PMID 28601220; Homo sapiens): Elongator is a highly conserved eukaryotic protein complex consisting of two sets of six Elp proteins, while homologues of its catalytic subunit Elp3 are found in all the kingdoms of life. Although it was originally described as a transcription elongation factor, cumulating evidence suggests that its primary function is catalyzing tRNA modifications. In humans, defects in Elongator subunits are associated with neurological disorders and cancer.